# 19-Hydroxytetrangulol
KEGG compound C12399

[Properties]
  Formula: C19H12O5
  Exact mass: 320.0685
  Mol weight: 320.2956

[Reactions]
  Tetrangulol <=> 19-Hydroxytetrangulol (R06653)
  19-Hydroxytetrangulol <=> 19-Hydroxy-8-O-methyltetrangulol (R06654)

[Pathways]
  Biosynthesis of type II polyketide products (map01057)

[Classification]
  Lipids > PK  Polyketides > PK08 Angucyclines

[Cross-references]
  PubChem: 582789
  ChEBI: 31063
  3DMET: B04482
  NIKKAJI: J2.783.309H
